MNXR96118: ATP:dGDP phosphotransferase, mitochondria

Reaction: dGTP + ADP = ATP + dGDP
Mass and charge balanced.
Compounds:
- dGTP (MNXM344; chebi:61429), C10H12N5O13P3, charge -4, SMILES NC1=NC2=C(N=CN2[C@H]2C[C@H](O)[C@@H](COP(=O)([O-])OP(=O)([O-])OP(=O)([O-])[O-])O2)C(=O)N1
- ADP (MNXM40333; chebi:456216), C10H12N5O10P2, charge -3, SMILES NC1=NC=NC2=C1N=CN2[C@@H]1O[C@H](COP(=O)([O-])OP(=O)([O-])[O-])[C@@H](O)[C@H]1O
- ATP (MNXM3; chebi:30616), C10H12N5O13P3, charge -4, SMILES NC1=NC=NC2=C1N=CN2[C@@H]1O[C@H](COP(=O)([O-])OP(=O)([O-])OP(=O)([O-])[O-])[C@@H](O)[C@H]1O
- dGDP (MNXM436; chebi:58595), C10H12N5O10P2, charge -3, SMILES NC1=NC2=C(N=CN2[C@H]2C[C@H](O)[C@@H](COP(=O)([O-])OP(=O)([O-])[O-])O2)C(=O)N1
EC numbers: 2.7.4.6 (nucleoside-diphosphate kinase)

The same reaction in each source database:
- BiGG ATDGDm (ATP:dGDP phosphotransferase, mitochondria): ADP C10H12N5O10P2 + DGTP C10H12N5O13P3 = ATP C10H12N5O13P3 + H+ + DGDP C10H12N5O10P2
- BiGG NDPK5 (Nucleoside-diphosphate kinase (ATP:dGDP)): ADP C10H12N5O10P2 + DGTP C10H12N5O13P3 = ATP C10H12N5O13P3 + DGDP C10H12N5O10P2
- BiGG NDPK5m (Nucleoside-diphosphate kinase (ATP:dGDP), mitochondrial): ADP C10H12N5O10P2 + DGTP C10H12N5O13P3 = ATP C10H12N5O13P3 + DGDP C10H12N5O10P2
- BiGG NDPK5n (Nucleoside-diphosphate kinase (ATP:dGDP), nuclear): ADP C10H12N5O10P2 + DGTP C10H12N5O13P3 = ATP C10H12N5O13P3 + DGDP C10H12N5O10P2
- KEGG R01857 (ATP:dGDP phosphotransferase): ATP + dGDP <=> ADP + dGTP
- MetaCyc DGDPKIN-RXN: ATP + dGDP => ADP + dGTP
- Rhea 27690: dGDP + ATP = dGTP + ADP
- SABIO-RK 183: ATP + dGDP = ADP + dGTP
- ModelSEED rxn01353 (ATP:dGDP phosphotransferase; R01857; dGDP phosphotransferase; dgdp kinase; nucleoside-diphosphate kinase (ATP:dGDP); nucleoside-diphosphatekinase-ATP-dGDP): ATP + dGDP = ADP + dGTP
- ModelSEED rxn19465 (DGDPKIN-RXN.n; ATP:dGDP phosphotransferase; dGDP phosphotransferase; dgdp kinase; nucleoside-diphosphate kinase (ATP:dGDP); nucleoside-diphosphatekinase-ATP-dGDP): ATP + dGDP = ADP + dGTP
- ModelSEED rxn27786 (DGDPKIN-RXN.d; ATP:dGDP phosphotransferase; dGDP phosphotransferase; dgdp kinase; nucleoside-diphosphate kinase (ATP:dGDP); nucleoside-diphosphatekinase-ATP-dGDP): ATP + dGDP = ADP + dGTP
- ModelSEED rxn27787 (DGDPKIN-RXN.m; ATP:dGDP phosphotransferase; dGDP phosphotransferase; dgdp kinase; nucleoside-diphosphate kinase (ATP:dGDP); nucleoside-diphosphatekinase-ATP-dGDP): ATP + dGDP = ADP + dGTP
- ModelSEED rxn33383 (dGDP phosphotransferase; ATP:dGDP phosphotransferase; dgdp kinase; nucleoside-diphosphate kinase (ATP:dGDP); nucleoside-diphosphatekinase-ATP-dGDP; rxn247_v): ATP + dGDP = ADP + dGTP
- VMH NDPK5: ATP + dGDP => ADP + dGTP
- VMH NDPK5m: ATP + dGDP => ADP + dGTP
- VMH NDPK5n: ATP + dGDP => dGTP + ADP
